epigallocatechin gallate
Sus scrofa, Comparative Toxicogenomics Database, MeSH C045651

Epigallocatechin gallate results in decreased expression of mRNA:
- CCL2, CYP1A1, VCAM1 (PMID 22521609)

Epigallocatechin gallate results in increased expression of mRNA:
- GSTO1, NQO1 (PMID 22521609)

Epigallocatechin gallate results in decreased activity of protein:
- CYP1A1 (PMID 12970578)

Interactions in context:
- epigallocatechin gallate inhibits the reaction [3,4,3',4'-tetrachlorobiphenyl affects the localization of and results in increased activity of AHR protein] (PMID 12970578)
- epigallocatechin gallate inhibits the reaction [3,4,5,3',4'-pentachlorobiphenyl results in increased activity of AHR protein] (PMID 22521609)
- epigallocatechin gallate inhibits the reaction [[alpha-naphthoflavone co-treated with 3,4,3',4'-tetrachlorobiphenyl] results in increased activity of AHR protein] (PMID 12970578)
- epigallocatechin gallate inhibits the reaction [alpha-naphthoflavone results in increased activity of AHR protein] (PMID 12970578)
- epigallocatechin gallate inhibits the reaction [3,4,5,3',4'-pentachlorobiphenyl results in increased expression of CCL2 mRNA] (PMID 22521609)
- epigallocatechin gallate inhibits the reaction [3,4,5,3',4'-pentachlorobiphenyl results in increased expression of CCL2 protein] (PMID 22521609)
- epigallocatechin gallate inhibits the reaction [titanium dioxide results in increased expression of CCL2 mRNA] (PMID 23380242)
- epigallocatechin gallate inhibits the reaction [TNF protein results in increased expression of CCL2 protein] (PMID 20580034)
- HMOX1 protein promotes the reaction [epigallocatechin gallate inhibits the reaction [TNF protein results in increased expression of CCL2 protein]] (PMID 20580034)
- epigallocatechin gallate inhibits the reaction [3,4,3',4'-tetrachlorobiphenyl results in increased activity of CYP1A1 protein] (PMID 12970578)
- epigallocatechin gallate inhibits the reaction [3,4,3',4'-tetrachlorobiphenyl results in increased expression of CYP1A1 mRNA] (PMID 12970578)
- epigallocatechin gallate inhibits the reaction [3,4,5,3',4'-pentachlorobiphenyl results in increased expression of CYP1A1 mRNA] (PMID 22521609)
- epigallocatechin gallate inhibits the reaction [3,4,5,3',4'-pentachlorobiphenyl results in increased expression of CYP1A1 protein] (PMID 22521609)
- epigallocatechin gallate inhibits the reaction [beta-Naphthoflavone results in increased activity of CYP1A1 protein] (PMID 12970578)
- epigallocatechin gallate inhibits the reaction [beta-Naphthoflavone results in increased expression of CYP1A1 mRNA] (PMID 12970578)
- [epigallocatechin gallate co-treated with 3,4,5,3',4'-pentachlorobiphenyl] results in increased expression of GSTO1 mRNA (PMID 22521609)
- NFE2L2 protein affects the reaction [epigallocatechin gallate results in increased expression of GSTO1 mRNA] (PMID 22521609)
- NFE2L2 protein affects the reaction [epigallocatechin gallate results in increased expression of NQO1 mRNA] (PMID 22521609)
- [epigallocatechin gallate co-treated with 3,4,5,3',4'-pentachlorobiphenyl] results in increased expression of NQO1 mRNA (PMID 22521609)
- epigallocatechin gallate inhibits the reaction [SLCO1A2 protein results in increased uptake of Chlortetracycline] (PMID 31287969)
- epigallocatechin gallate inhibits the reaction [SLCO1A2 protein results in increased uptake of estrone sulfate] (PMID 31287969)
- epigallocatechin gallate inhibits the reaction [SLCO1A2 protein results in increased uptake of Penicillins] (PMID 31287969)
- epigallocatechin gallate inhibits the reaction [SLCO1A2 protein results in increased uptake of Taurocholic Acid] (PMID 31287969)
- epigallocatechin gallate inhibits the reaction [3,4,5,3',4'-pentachlorobiphenyl results in increased expression of VCAM1 mRNA] (PMID 22521609)
- epigallocatechin gallate inhibits the reaction [3,4,5,3',4'-pentachlorobiphenyl results in increased expression of VCAM1 protein] (PMID 22521609)
- epigallocatechin gallate inhibits the reaction [titanium dioxide results in increased expression of VCAM1 mRNA] (PMID 23380242)
